Automatic matches of the figure's words to Homo sapiens gene names (unchecked): RAD9A, RAD1, HUS1, ADCY2

Caption: Synthetic pathway of compounds 9-20.
Paper: Synthesis of Some Novel Chromenopyrimidine Derivatives and Evaluation of Their Biological Activities . Akbar Mobinikhaledi, et al. Iran J Pharm Res. 2014 Summer;13(3):873-879. PMC4177647, S2
Pathway figure: Synthetic pathway of compounds 9-20
